IRX4 (iroquois homeobox 4)
Signalling relations curated in SPIKE. Organism: Homo sapiens.

Interacts with: RARA (IP) [PMID 11382777, 16713569]; PIN1 (IP) [PMID 16713569]